Potassium Chloride
Bos taurus, Comparative Toxicogenomics Database, MeSH D011189

Potassium Chloride results in increased expression of mRNA:
- PENK (PMID 2435729)
- SLC18A2 (PMID 7902299)

Effects on cell and tissue processes:
- Nicardipine inhibits the reaction [Potassium Chloride results in increased positive regulation of catecholamine secretion], in Adrenal Medulla, Chromaffin Cells, Cells, Cultured (PMID 12183654)
- Nifedipine inhibits the reaction [Potassium Chloride results in increased positive regulation of catecholamine secretion], in Adrenal Medulla, Chromaffin Cells, Cells, Cultured (PMID 12183654)
- omega-Agatoxin IVA inhibits the reaction [Potassium Chloride results in increased positive regulation of catecholamine secretion], in Adrenal Medulla, Chromaffin Cells, Cells, Cultured (PMID 12183654)
- Potassium Chloride results in increased positive regulation of catecholamine secretion, in Adrenal Medulla, Chromaffin Cells, Cells, Cultured (PMID 12183654)
- Nicardipine inhibits the reaction [Potassium Chloride results in increased positive regulation of cytosolic calcium ion concentration], in Adrenal Medulla, Chromaffin Cells, Cells, Cultured (PMID 12183654)
- Nifedipine inhibits the reaction [Potassium Chloride results in increased positive regulation of cytosolic calcium ion concentration], in Adrenal Medulla, Chromaffin Cells, Cells, Cultured (PMID 12183654)
- omega-Agatoxin IVA inhibits the reaction [Potassium Chloride results in increased positive regulation of cytosolic calcium ion concentration], in Adrenal Medulla, Chromaffin Cells, Cells, Cultured (PMID 12183654)
- Potassium Chloride results in increased positive regulation of cytosolic calcium ion concentration, in Adrenal Medulla, Chromaffin Cells, Cells, Cultured (PMID 12183654)
